Reaction class: C1b-C2b:*-*:C1b+C6a-C2b+C6a; C1b-C2b:*-*:C1b+C6a-C2b+C6a
KEGG reaction class RC00045 (atom-type changes at the reaction centre, the different atoms and the matched atoms)

Substrate-product pairs
Succinate / Fumarate

Reactions
Succinate + NAD+ <=> Fumarate + NADH + H+ (R00402)
Succinate + FAD <=> FADH2 + Fumarate (R00408)
Succinate + Acceptor <=> Fumarate + Reduced acceptor (R00412)
Quinone + Succinate <=> Hydroquinone + Fumarate (R02164)
Fumarate + Coenzyme M + Coenzyme B <=> Succinate + Coenzyme M 7-mercaptoheptanoylthreonine-phosphate heterodisulfide (R10660)
Succinate + 2 Ferricytochrome c <=> Fumarate + 2 Ferrocytochrome c (R13137)
Ubiquinone + Succinate <=> Ubiquinol + Fumarate (R13223)

Pathways
Citrate cycle (TCA cycle) (rn00020)
Pyruvate metabolism (rn00620)
Butanoate metabolism (rn00650)
Other carbon fixation pathways (rn00720)
Metabolic pathways (rn01100)
Biosynthesis of secondary metabolites (rn01110)
Microbial metabolism in diverse environments (rn01120)
Carbon metabolism (rn01200)

Orthologs
succinate dehydrogenase flavoprotein subunit [EC:1.3.5.1 7.1.1.12] (K00233)
succinate dehydrogenase (ubiquinone) flavoprotein subunit [EC:1.3.5.1] (K00234)
succinate dehydrogenase (ubiquinone) iron-sulfur subunit [EC:1.3.5.1] (K00235)
succinate dehydrogenase (ubiquinone) cytochrome b560 subunit (K00236)
succinate dehydrogenase (ubiquinone) membrane anchor subunit (K00237)
succinate dehydrogenase flavoprotein subunit [EC:1.3.5.1] (K00239)
succinate dehydrogenase iron-sulfur subunit [EC:1.3.5.1] (K00240)
succinate dehydrogenase cytochrome b subunit (K00241)
succinate dehydrogenase membrane anchor subunit (K00242)
succinate dehydrogenase flavoprotein subunit [EC:1.3.5.1] (K00244)
succinate dehydrogenase iron-sulfur subunit [EC:1.3.5.1] (K00245)
succinate dehydrogenase subunit C (K00246)
succinate dehydrogenase subunit D (K00247)
fumarate reductase (CoM/CoB) subunit A [EC:1.3.4.1] (K18209)
fumarate reductase (CoM/CoB) subunit B [EC:1.3.4.1] (K18210)
NADH-dependent fumarate reductase subunit A [EC:1.3.1.6] (K18556)
NADH-dependent fumarate reductase subunit B [EC:1.3.1.6] (K18557)
NADH-dependent fumarate reductase subunit C (K18558)
NADH-dependent fumarate reductase subunit D (K18559)
NADH-dependent fumarate reductase subunit E (K18560)
succinate dehydrogenase subunit D (K18859)
succinate dehydrogenase subunit D (K18860)
succinate dehydrogenase (ubiquinone) subunit 4 (K25801)
succinate dehydrogenase iron-sulfur subunit [EC:1.3.5.1 7.1.1.12] (K25995)
succinate dehydrogenase subunit C (K25996)
fumarate reductase (cytochrome) [EC:1.3.2.4] (K26318)
